One subsystem of OptFlux repository model iCM925, a genome-scale metabolic model of an organism that the file does not name: 3 reactions and 4 genes.

- bgly + h2o ⇌ bz + gly in the cytoplasm. N-Benzoylglycine amidohydrolase (EC 3.5.1.32), encoded by Cbei_2229 or Cbei_1386.
- atp + coa + pac → amp + phaccoa + ppi in the cytoplasm. Phenylacetate-CoA ligase (EC 6.2.1.30), encoded by Cbei_0675.
- akg + phe-D ⇌ glu-D + phpyr in the cytoplasm. PHETA2, encoded by Cbei_2762.

Genes: Cbei_2229, Cbei_1386, Cbei_0675, Cbei_2762

Subsystem: Phenylalanine metabolism